Genetic modifications for the establishment of a reductive, carbon dioxide fixing, and redox-neutral pathway from extracellular glycerol to extracellular SA in S
Engineering Saccharomyces cerevisiae for Succinic Acid Production From Glycerol and Carbon Dioxide. Joeline Xiberras, et al. Front Bioeng Biotechnol. 2020;8:566. PMC7332542, F2

Genetic modifications for the establishment of a reductive, carbon dioxide fixing, and redox-neutral pathway from extracellular glycerol to extracellular SA in S. cerevisiae. Gray shading indicates the targeted pathway; however, other endogenous metabolic routes potentially leading to SA are also shown. Broken lines represent several reactions. The peroxisome is not shown. DHA, dihydroxyacetone; DHAP, dihydroxyacetone phosphate; GA3P, glyceraldehyde-3-phosphate; STL1, glycerol/H+ symporter; DAK1/2, dihydroxyacetone kinase; PYC1/2, pyruvate carboxylase; MDH1/MDH2/MDH3, malate dehydrogenase; FUM1, fumarase; SDH1-4, succinate dehydrogenase; CIT1/2/3, citrate synthase; ACO1, aconitase; ICL1, isocitrate lyase; MLS1, malate synthase; ACS1/2, acetyl-coA synthetase; PDC1/5/6, pyruvate decarboxylase; ADH1/2/4/5, alcohol dehydrogenase; ALD2/3/6, aldehyde dehydrogenase; CjFPS1, glycerol facilitator from C. jadinii; Opgdh, glycerol dehydrogenase from O. parapolymorpha; MDH3-R, peroxisomal malate dehydrogenase targeted to the cytosol; RofumR, fumarase from R. oryzae; TbFRDg-R, glycosomal fumarate reductase from T. brucei retargeted to the cytosol; AnDCT-02, dicarboxylic acid transporter from A. niger.

Possible Homo sapiens genes, matched automatically to the figure's text: ADH5, MDH2, MDH1, ACO1
